# NrtR - Oceanospirillales/Alteromonadales

Organism: Oceanospirillales/Alteromonadales
Source: RegPrecise 3
Regulator type: Transcription factor
Regulation mode: repressor
Genomes: Marinobacter sp. ELB17 (5 genes); Hahella chejuensis KCTC 2396 (7 genes)
Most common sites: TTAGTCAATTCATTTGACGGT, TGTGTCAATTGATTTGACAGA, TCTGTCAAATCAATTGACACA, TTAGTGGCCTAATGCCACTAA, TTAGTGGCATTAGGCCACTAA, TTAGTGTCATTATGCCACTAT

Regulated gene orthologs, most conserved first:
- nrtR (Nudix-related transcriptional regulator NrtR): 2 of 2 genomes (MELB17_12281, HCH_06996)
- pncB (Nicotinamide phosphoribosyltransferase (EC 2.4.2.12)): 1 of 2 genomes (MELB17_12286)
- nadE (NAD synthetase (EC 6.3.1.5)): 1 of 2 genomes (MELB17_12291)
- pncA (Nicotinamidase (EC 3.5.1.19)): 1 of 2 genomes (MELB17_12296)
- nadD (Nicotinate-nucleotide adenylyltransferase (EC 2.7.7.18) ## bacterial NadD family): 1 of 2 genomes (MELB17_12301)
- pnuC (Ribosyl nicotinamide transporter, PnuC-like): 1 of 2 genomes (HCH_06995)
- nadR (Nicotinamide-nucleotide adenylyltransferase, NadR family (EC 2.7.7.1) / Ribosylnicotinamide kinase (EC 2.7.1.22)): 1 of 2 genomes (HCH_06994)
- nadM (Nicotinamide-nucleotide adenylyltransferase, NadM family (EC 2.7.7.1) / ADP-ribose pyrophosphatase (EC 3.6.1.13)): 1 of 2 genomes (HCH_06993)
- nadV (Nicotinamide phosphoribosyltransferase (EC 2.4.2.12)): 1 of 2 genomes (HCH_06992)
- nrtX (NrtR-regulated hypothetical OrfX, Band 7 protein domain): 1 of 2 genomes (HCH_04328)
- nrtY (NrtR-regulated hypothetical OrfY, PpnK-type ATP-NAD kinase domain): 1 of 2 genomes (HCH_04327)

Biological process: NAD biosynthesis
Effector: Adenosine diphosphate ribose
Regulator family: NrtR
